Geraniol degradation in Acinetobacter baumannii ATCC 19606 = CIP 70.34 = JCM 6841
Subsystem of Curated model of A. baumannii ATCC 19606 (BioModels MODEL2406250008), a genome-scale metabolic model of Acinetobacter baumannii ATCC 19606 = CIP 70.34 = JCM 6841. It holds 1 reaction and 5 genes.

1. 5-Methylhex-4-enoyl-CoA + FAD REVERSIBLE_RXN_SIGN (2E)-5-Methylhexa-2,4-dienoyl-CoA + FADH2 5-Methylhex-4-enoyl-CoA + FAD, EC 1.3.99.-
   FAD + 5-Methylhex-4-enoyl-CoA <=> FADH2 + (2E)-5-Methylhexa-2,4-dienoyl-CoA  (cytoplasm)
   Genes: PROKKA_02494 and PROKKA_01531 and PROKKA_00998 and PROKKA_01739 and PROKKA_03736

Genes: PROKKA_02494, PROKKA_01531, PROKKA_00998, PROKKA_01739, PROKKA_03736